Members of one enzyme class:

- nicotinamide-nucleotide adenylyltransferase. beta-nicotinamide D-ribonucleotide + ATP + H(+) = diphosphate + NAD(+)
- FAD synthase. FMN + ATP + H(+) = FAD + diphosphate
- pantetheine-phosphate adenylyltransferase. (R)-4'-phosphopantetheine + ATP + H(+) = 3'-dephospho-CoA + diphosphate
- sulfate adenylyltransferase. sulfate + ATP + H(+) = adenosine 5'-phosphosulfate + diphosphate
- sulfate adenylyltransferase (ADP). sulfate + ADP + H(+) = adenosine 5'-phosphosulfate + phosphate
- DNA-directed RNA polymerase. RNA(n) + a ribonucleoside 5'-triphosphate = RNA(n+1) + diphosphate
- DNA-directed DNA polymerase. DNA(n) + a 2'-deoxyribonucleoside 5'-triphosphate = DNA(n+1) + diphosphate
- polyribonucleotide nucleotidyltransferase. RNA(n+1) + phosphate = RNA(n) + a ribonucleoside 5'-diphosphate
- UTP--glucose-1-phosphate uridylyltransferase. alpha-D-glucose 1-phosphate + UTP + H(+) = UDP-alpha-D-glucose + diphosphate
- UTP--hexose-1-phosphate uridylyltransferase. alpha-D-galactose 1-phosphate + UTP + H(+) = UDP-alpha-D-galactose + diphosphate
- UTP--xylose-1-phosphate uridylyltransferase. alpha-D-xylose 1-phosphate + UTP + H(+) = UDP-alpha-D-xylose + diphosphate
- UDP-glucose--hexose-1-phosphate uridylyltransferase. alpha-D-galactose 1-phosphate + UDP-alpha-D-glucose = alpha-D-glucose 1-phosphate + UDP-alpha-D-galactose
- mannose-1-phosphate guanylyltransferase. alpha-D-mannose 1-phosphate + GTP + H(+) = GDP-alpha-D-mannose + diphosphate
- ethanolamine-phosphate cytidylyltransferase. phosphoethanolamine + CTP + H(+) = CDP-ethanolamine + diphosphate
- choline-phosphate cytidylyltransferase. phosphocholine + CTP + H(+) = CDP-choline + diphosphate
- Transferred entry: 4.6.1.18 (pancreatic ribonuclease)
- Transferred entry: 4.6.1.19 (ribonuclease T2)
- nicotinate-nucleotide adenylyltransferase. nicotinate beta-D-ribonucleotide + ATP + H(+) = deamido-NAD(+) + diphosphate
- polynucleotide adenylyltransferase. RNA(n) + ATP = RNA(n)-3'-adenine ribonucleotide + diphosphate
- Deleted entry
- Transferred entry: 2.7.7.72 (CCA tRNA nucleotidyltransferase)
- mannose-1-phosphate guanylyltransferase (GDP). alpha-D-mannose 1-phosphate + GDP + H(+) = GDP-alpha-D-mannose + phosphate
- UDP-N-acetylglucosamine diphosphorylase. N-acetyl-alpha-D-glucosamine 1-phosphate + UTP + H(+) = UDP-N-acetyl-alpha-D-glucosamine + diphosphate
- glucose-1-phosphate thymidylyltransferase. dTTP + alpha-D-glucose 1-phosphate + H(+) = dTDP-alpha-D-glucose + diphosphate
- Transferred entry: 2.7.7.72 (CCA tRNA nucleotidyltransferase)
- Transferred entry: 4.6.1.24 (ribonuclease T1)
- glucose-1-phosphate adenylyltransferase. alpha-D-glucose 1-phosphate + ATP + H(+) = ADP-alpha-D-glucose + diphosphate
- nucleoside-triphosphate-aldose-1-phosphate nucleotidyltransferase. nucleoside triphosphate + alpha-D-aldose 1-phosphate = diphosphate + NDP-hexose
- Transferred entry: 2.7.7.28 (nucleoside-triphosphate-aldose-1-phosphate nucleotidyltransferase)
- fucose-1-phosphate guanylyltransferase. beta-L-fucose 1-phosphate + GTP + H(+) = GDP-beta-L-fucose + diphosphate
- DNA nucleotidylexotransferase. DNA(n) + a 2'-deoxyribonucleoside 5'-triphosphate = DNA(n+1) + diphosphate
- galactose-1-phosphate thymidylyltransferase. alpha-D-galactose 1-phosphate + dTTP + H(+) = dTDP-D-galactose + diphosphate
- glucose-1-phosphate cytidylyltransferase. alpha-D-glucose 1-phosphate + CTP + H(+) = CDP-D-glucose + diphosphate
- glucose-1-phosphate guanylyltransferase. alpha-D-glucose 1-phosphate + GTP + H(+) = GDP-D-glucose + diphosphate
- ADP ribose phosphorylase. D-ribose 5-phosphate + ADP + H(+) = ADP-D-ribose + phosphate
- aldose-1-phosphate adenylyltransferase. ADP + alpha-D-aldose 1-phosphate = phosphate + ADP-aldose
- aldose-1-phosphate nucleotidyltransferase. NDP + alpha-D-aldose 1-phosphate = phosphate + NDP-aldose
- 3-deoxy-manno-octulosonate cytidylyltransferase. 3-deoxy-alpha-D-manno-oct-2-ulosonate + CTP = CMP-3-deoxy-beta-D-manno-octulosonate + diphosphate
- glycerol-3-phosphate cytidylyltransferase. sn-glycerol 3-phosphate + CTP + H(+) = CDP-glycerol + diphosphate
- D-ribitol-5-phosphate cytidylyltransferase. D-ribitol 5-phosphate + CTP + H(+) = CDP-L-ribitol + diphosphate
- phosphatidate cytidylyltransferase. a 1,2-diacyl-sn-glycero-3-phosphate + CTP + H(+) = a CDP-1,2-diacyl-sn-glycerol + diphosphate
- [glutamine synthetase] adenylyltransferase. [glutamine synthetase]-L-tyrosine + ATP = [glutamine synthetase]-O(4)-(5'-adenylyl)-L-tyrosine + diphosphate
- N-acylneuraminate cytidylyltransferase. an N-acylneuraminate + CTP = a CMP-N-acyl-beta-neuraminate + diphosphate
- glucuronate-1-phosphate uridylyltransferase. 1-phospho-alpha-D-glucuronate + UTP + H(+) = UDP-alpha-D-glucuronate + diphosphate
- guanosine-triphosphate guanylyltransferase. 2 GTP + H(+) = P(1),P(4)-bis(5'-guanosyl) tetraphosphate + diphosphate
- gentamicin 2''-nucleotidyltransferase. nucleoside triphosphate + gentamicin = diphosphate + 2''-nucleotidylgentamicin
- streptomycin 3''-adenylyltransferase. streptomycin + ATP = 3''-O-adenylylstreptomycin + diphosphate
- RNA-directed RNA polymerase. RNA(n) + a ribonucleoside 5'-triphosphate = RNA(n+1) + diphosphate
- RNA-directed DNA polymerase. DNA(n) + a 2'-deoxyribonucleoside 5'-triphosphate = DNA(n+1) + diphosphate
- mRNA guanylyltransferase. a 5'-end diphospho-ribonucleoside in mRNA + GTP + H(+) = a 5'-end (5'-triphosphoguanosine)-ribonucleoside in mRNA + diphosphate
- adenylylsulfate--ammonia adenylyltransferase. adenosine 5'-phosphosulfate + NH4(+) = adenosine 5'-phosphoramidate + sulfate + 2 H(+)
- RNA uridylyltransferase. RNA(n) + UTP = RNA(n)-3'-uridine ribonucleotide + diphosphate
- ATP adenylyltransferase. ADP + ATP + H(+) = P(1),P(4)-bis(5'-adenosyl) tetraphosphate + phosphate
- Transferred entry: 6.3.2.40 (cyclopeptine synthase)
- Transferred entry: 6.3.2.40 (cyclopeptine synthase)
- tRNA nucleotidyltransferase. tRNA(n+1) + phosphate = tRNA(n) + a ribonucleoside 5'-diphosphate
- N-methylphosphoethanolamine cytidylyltransferase. N-methylethanolamine phosphate + CTP + H(+) = CDP-N-methylethanolamine + diphosphate
- Transferred entry: 6.2.1.71 (2,3-dihydroxybenzoate--[aryl-carrier protein] ligase)
- [protein-PII] uridylyltransferase. [protein-PII]-L-tyrosine + UTP = [protein-PII]-uridylyl-L-tyrosine + diphosphate
- 2-C-methyl-D-erythritol 4-phosphate cytidylyltransferase. 2-C-methyl-D-erythritol 4-phosphate + CTP + H(+) = 4-CDP-2-C-methyl-D-erythritol + diphosphate
- citrate lyase holo-[acyl-carrier protein] synthase. apo-[citrate lyase ACP] + 2'-(5''-triphospho-alpha-D-ribosyl)-3'-dephospho-CoA = holo-[citrate lyase ACP] + diphosphate
- adenosylcobinamide-phosphate guanylyltransferase. adenosylcob(III)inamide phosphate + GTP + H(+) = adenosylcob(III)inamide-GDP + diphosphate
- Transferred entry: 6.3.1.20 (lipoate--protein ligase)
- UTP-monosaccharide-1-phosphate uridylyltransferase. a monosaccharide 1-phosphate + UTP + H(+) = a UDP-monosaccharide + diphosphate
- diguanylate cyclase. 2 GTP = 3',3'-c-di-GMP + 2 diphosphate
- malonate decarboxylase holo-[acyl-carrier protein] synthase. apo-[malonate decarboxylase ACP] + 2'-(5''-triphospho-alpha-D-ribosyl)-3'-dephospho-CoA = holo-[malonate decarboxylase ACP] + diphosphate
- CDP-2,3-bis-(O-geranylgeranyl)-sn-glycerol synthase. 2,3-bis-O-(geranylgeranyl)-sn-glycerol 1-phosphate + CTP + H(+) = CDP-2,3-bis-O-(geranylgeranyl)-sn-glycerol + diphosphate
- 2-phospho-L-lactate guanylyltransferase. (2S)-2-phospholactate + GTP + H(+) = (2S)-lactyl-2-diphospho-5'-guanosine + diphosphate
- GDP-L-galactose/GDP-D-glucose: hexose 1-phosphate guanylyltransferase. (1) GDP-beta-L-galactose + alpha-D-mannose 1-phosphate = beta-L-galactose 1-phosphate + GDP-alpha-D-mannose. (2) GDP-alpha-D-glucose + alpha-D-mannose 1-phosphate = alpha-D-glucose 1-phosphate + GDP-alpha-D-mannose
- D-glycero-beta-D-manno-heptose 1-phosphate adenylyltransferase. D-glycero-beta-D-manno-heptose 1-phosphate + ATP + H(+) = ADP-D-glycero-beta-D-manno-heptose + diphosphate
- D-glycero-alpha-D-manno-heptose 1-phosphate guanylyltransferase. D-glycero-alpha-D-manno-heptose 1-phosphate + GTP + H(+) = GDP-D-glycero-alpha-D-manno-heptose + diphosphate
- CCA tRNA nucleotidyltransferase. a tRNA precursor + 2 CTP + ATP = a tRNA with a 3' CCA end + 3 diphosphate
- sulfur carrier protein ThiS adenylyltransferase. [ThiS sulfur-carrier protein]-C-terminal Gly-Gly + ATP + H(+) = [ThiS sulfur-carrier protein]-C-terminal Gly-Gly-AMP + diphosphate
- 1L-myo-inositol 1-phosphate cytidylyltransferase. 1D-myo-inositol 3-phosphate + CTP + H(+) = CDP-1L-myo-inositol + diphosphate
- molybdopterin adenylyltransferase. molybdopterin + ATP + H(+) = adenylyl-molybdopterin + diphosphate
- molybdenum cofactor cytidylyltransferase. Mo-molybdopterin + CTP + H(+) = Mo-molybdopterin cytosine dinucleotide + diphosphate
- molybdenum cofactor guanylyltransferase. Mo-molybdopterin + GTP + H(+) = Mo-molybdopterin guanine dinucleotide + diphosphate
- GDP-D-glucose phosphorylase. GDP-alpha-D-glucose + phosphate = alpha-D-glucose 1-phosphate + GDP + H(+)
- tRNA(His) guanylyltransferase. a 5'-end ribonucleotide-tRNA(His) + GTP + ATP + H2O = a 5'-end phospho-guanosine-ribonucleotide-tRNA(His) + AMP + 2 diphosphate + H(+)
- molybdopterin-synthase adenylyltransferase. [molybdopterin-synthase sulfur-carrier protein]-C-terminal Gly-Gly + ATP + H(+) = [molybdopterin-synthase sulfur-carrier protein]-C-terminal Gly-Gly-AMP + diphosphate
- pseudaminic acid cytidylyltransferase. pseudaminate + CTP = CMP-pseudaminate + diphosphate
- CMP-N,N'-diacetyllegionaminic acid synthase. N,N-diacetyllegionaminate + CTP = CMP-N,N-diacetyllegionaminate + diphosphate
- UDP-N-acetylgalactosamine diphosphorylase. N-acetyl-alpha-D-galactosamine 1-phosphate + UTP + H(+) = UDP-N-acetyl-alpha-D-galactosamine + diphosphate
- 2'-5' oligoadenylate synthase. 3 ATP = 5'-triphosphoadenylyl-(2'->5')-adenylyl-(2'->5')-adenosine + 2 diphosphate
- diadenylate cyclase. 2 ATP = 3',3'-c-di-AMP + 2 diphosphate
- cyclic GMP-AMP synthase. GTP + ATP = 2',3'-cGAMP + 2 diphosphate
- L-threonylcarbamoyladenylate synthase. L-threonine + hydrogencarbonate + ATP = L-threonylcarbamoyladenylate + diphosphate + H2O
- GDP polyribonucleotidyltransferase. a 5'-end triphospho-adenylyl-adenylyl-cytidylyl-adenosine in mRNA + GDP + H(+) = a 5'-end (5'-triphosphoguanosine)-adenylyl-adenylyl-cytidylyl-adenosine in mRNA + diphosphate
- [glutamine synthetase]-adenylyl-L-tyrosine phosphorylase. [glutamine synthetase]-O(4)-(5'-adenylyl)-L-tyrosine + phosphate = [glutamine synthetase]-L-tyrosine + ADP
- 8-amino-3,8-dideoxy-manno-octulosonate cytidylyltransferase. 8-amino-3,8-dideoxy-alpha-D-manno-octulosonate + CTP = CMP-8-amino-3,8-dideoxy-alpha-D-manno-oct-2-ulosonate + diphosphate
- valienol-1-phosphate guanylyltransferase. valienol 1-phosphate + GTP + H(+) = GDP-valienol + diphosphate
- 3-deoxy-D-glycero-D-galacto-nononate cytidylyltransferase. 3-deoxy-D-glycero-beta-D-galacto-non-2-ulopyranosonate + CTP = CMP-beta-3-deoxy-D-glycero-beta-D-galacto-non-2-ulopyranosonate + diphosphate
- phosphonoformate cytidylyltransferase. phosphonoformate + CTP = CMP-5'-phosphonoformate + diphosphate
- Transferred entry: 6.2.1.51 (4-hydroxyphenylalkanoate adenylyltransferase FadD29)
- Transferred entry: 6.2.1.49 (long-chain fatty acid adenylyltransferase FadD28)
- ADP-D-ribose pyrophosphorylase. D-ribose 5-phosphate + ATP + H(+) = ADP-D-ribose + diphosphate
- 3-hydroxy-4-methylanthranilate adenylyltransferase. 3-hydroxy-4-methylanthranilate + ATP + H(+) = 3-hydroxy-4-methylanthranilyl-5'-AMP + diphosphate
- Transferred entry: 6.2.1.50 (4-hydroxybenzoate adenylyltransferase FadD22)
- N-acetyl-alpha-D-muramate 1-phosphate uridylyltransferase. N-acetyl-alpha-D-muramate 1-phosphate + UDP + H(+) = UDP-N-acetyl-alpha-D-muramate + phosphate
- SAMP-activating enzyme. [small archaeal modifier protein]-C-terminal Gly-Gly + ATP + H(+) = [small archaeal modifier protein]-C-terminal Gly-Gly-AMP + diphosphate
- DNA primase DnaG. ssDNA + n NTP = ssDNA/pppN(pN)n-1 hybrid + (n-1) diphosphate
- DNA primase AEP. (1) ssDNA + n NTP = ssDNA/pppN(pN)n-1 hybrid + (n-1) diphosphate. (2) ssDNA + n dNTP = ssDNA/pppdN(pdN)n-1 hybrid + (n-1) diphosphate
- L-glutamine-phosphate cytidylyltransferase. N(5)-phospho-L-glutamine + CTP + H(+) = N(5)-(cytidine 5'-diphosphoramidyl)-L-glutamine + diphosphate
- 2-hydroxyethylphosphonate cytidylyltransferase. 2-hydroxyethylphosphonate + CTP = cytidine 5'-{[hydroxy(2-hydroxyethyl)phosphonoyl]phosphate} + diphosphate
- phosphoenolpyruvate guanylyltransferase. phosphoenolpyruvate + GTP + H(+) = enolpyruvoyl-2-diphospho-5'-guanosine + diphosphate
- 3-phospho-D-glycerate guanylyltransferase. (2R)-3-phosphoglycerate + GTP + H(+) = 3-[(R)-glyceryl]-diphospho-5'-guanosine + diphosphate
- (2-aminoethyl)phosphonate cytidylyltransferase. (2-aminoethyl)phosphonate + CTP = CMP-(2-aminoethyl)phosphonate + diphosphate
- protein adenylyltransferase. (1) L-seryl-[protein] + ATP = 3-O-(5'-adenylyl)-L-seryl-[protein] + diphosphate. (2) L-threonyl-[protein] + ATP = 3-O-(5'-adenylyl)-L-threonyl-[protein] + diphosphate. (3) L-tyrosyl-[protein] + ATP = O-(5'-adenylyl)-L-tyrosyl-[protein] + diphosphate
- pyridinol guanylyltransferase. 6-carboxymethyl-3,5-dimethyl-4-hydroxypyridin-2-ol + GTP + H(+) = guanylylpyridinol + diphosphate
- guanylylpyridinol adelylase. guanylylpyridinol + ATP + H(+) = guanylylpyridinol-AMP + diphosphate
- Transferred entry: 2.7.7.108 (protein adenylyltransferase)
- Transferred entry: 2.7.7.67 (CDP-2,3-bis-(O-geranylgeranyl)-sn-glycerol synthase)
- Transferred entry: 2.7.7.73 (sulfur carrier protein ThiS adenylyltransferase)
- Transferred entry: 2.7.7.80 (molybdopterin-synthase adenylyltransferase)
- Transferred entry: 2.7.7.75 (molybdopterin adenylyltransferase)
- guanine phosphate-protein transferase. L-tyrosyl-[protein] + GTP = O-(5'-guanylyl)-L-tyrosyl-[protein] + diphosphate

These make up enzyme class EC 2.7.7.-: Transferases > Transferring phosphorus-containing groups > Nucleotidyltransferases.
